# PreQ1 regulon

Organism: Lactobacillus plantarum WCFS1
Source: RegPrecise 3
Regulator type: RNA regulatory element
Size: 3 genes in 2 operons
Method: comparative genomics reconstruction; positions are relative to the first gene's start codon

Regulated operons:
Operon queT
  Element: AATACGTGGTTCGTA... at -53 (score 45.5)
  queT (lp_0533): Substrate-specific component QueT (COG4708) of predicted queuosine-regulated ECF transporter
Operon iunH-qrtT
  Element: AGCTGGCCTGGTTCG... at -66 (score 48.2)
  iunH (lp_2825): preQ1-regulated inosine-uridine nucleoside hydrolase (EC 3.2.2.1)
  qrtT (lp_2824): Substrate-specific component STY3230 of queuosine-regulated ECF transporter

Biological process: Queuosine biosynthesis
Effector: Pre-queuosine1
Regulator family: RF00522
Regulog: PreQ1 - Lactobacillaceae
